PGM3
Organism: Homo sapiens
Identifier: O95394
Protein name: Phosphoacetylglucosamine mutase

Regulation collected from pathway and interaction resources:
1. AR (Androgen receptor) regulates transcription of PGM3 [HTRIdb; PMID 20610535]

Intercellular roles and location: intracellular